IkBA variant leads to EDA-ID

Organism: Homo sapiens
Source: Reactome R-HSA-5603029

Parent pathway: Defects in Toll-like Receptor Cascades

The nuclear factor kappa B (NFkB) family of transcription factors is kept inactive in the cytoplasm by the inhibitor of kappa B (IkB) family members IKBA (IkB alpha, NFKBIA), IKBB (IkB beta, NFKBIB) and IKBE (IkB epsilon, NFKBIE) (Oeckinghaus A and Ghosh S 2009). Multiple stimuli such as inflammatory cytokines, microbial products or various types of stress activate NFkB signaling leading to stimuli-induced phosphorylation of IkB molecule (Scherer DC et al. 1995; Alkalay I et al. 1995; Lawrence T 2009; Hoesel B and Schmid JA 2013). The phosphorylation of IkB proteins triggers their polyubiquitination and subsequent degradation by 26S proteasome, allowing free NFkB dimer to translocate to the nucleus where it directs the expression of target genes. Studies have identified an autosomal dominant form of ectodermal dysplasia with immunodeficiency (AD-EDA-ID) caused by a hypermorphic heterozygous mutation of NFKBIA/IKBA gene. The IKBA defects prevent the phosphorylation and degradation of IKBA protein resulting in gain-of-function condition with the enhanced inhibitory capacity of IKBA in sequestering NF?B dimers in the cytoplasm (Courtois G et al. 2003; Lopes-Granados E et al. 2008; Schimke LF et al. 2013).
References, PMID: 20457564, 23915189, 14523047, 20066092, 23708964, 18412279, 7479848, 7479976

Steps in order:

1. NFKBIA variant binds NFkB complex
Under normal conditions, stimuli-induced nuclear factor kappa B (NFkB) signaling induces IkB kinase (IKK)-mediated phosphorylation of the inhibitor of NFkB alpha (IKBA or NFKBIA) protein at two critical residues, Ser32 and Ser36 (Karin M & Ben-Neriah 2000). This triggers polyubiquitination of NFKBIA at Lys21 and Lys22 and subsequent proteasomal degradation thus allowing nuclear translocation of NFkB dimers (Karin M & Ben-Neriah Y 2000; Kanarek N & Ben-Neriah Y 2012). Several patients with ectodermal dysplasia with immunodeficiency (EDA-ID) were found to carry mutations in NFKBIA gene (Courtois G et al. 2003; MacDonald DR et al. 2007; Lopes-Granados E et al. 2008; Schimke LF et al. 2013; Ohnidi H et al. 2012). All human NFKBIA mutations are heterozygous gain-of-function (GoF) mutations that augment NF-kB inhibition, causing autosomal dominant disease (Courtois G et al. 2003; Schimke LF et al. 2013; Zhang Q et al. 2016). NFKBIA mutations are either substitutions (S32I or M37K) affecting the phosphorylation of residues Ser32 and Ser36 or nonsense mutations (W11TER or E14TER) (Courtois G et al. 2003; Lopes-Granados E et al. 2008; Schimke LF et al. 2013; Zhang Q et al. 2016). The nonsense mutations in NFKBIA gene causing premature termination codons at positions 9 (Q9TER), 11 (W11TER), or 14 (E14TER) lead to translation reinitiation at an in-frame M37 downstream of the nonsense mutations resulting in the N-terminally truncated variant (NFKBIA F2_M37del) that lacks the critical phosphorylation sites at Ser32 or Ser36 (Lopes-Granados E et al. 2008; Schimke LF et al. 2013; Ohnishi H et al. 2012).The NFKBIA (IkBa) protein variants are expressed but cannot undergo phosphorylation-driven degradation. Disregarding induction signals, they remain constitutively bound to NFkB dimer and freeze the pathway sequestering NFkB dimers in the cytoplasm (Courtois G et al. 2003; Lopes-Granados E et al. 2008; Schimke LF et al. 2013). This has been verified by overexpressing mutant NFKBIA proteins encoded by patient alleles and showing that they override the wild-type protein and block NFkB-induced gene expression (Courtois G et al., 2003). NFkB signaling can be variably impaired in patients with IKBA-deficiency ranging from severe dominant-negative effect of NFKBIA S32I variant comparing to NFKBIA W11TER which results in functional NFkB haploinsufficiency (Lopes-Granados E et al. 2008; McDonald DR et al, 2007).
Inputs: IkBA variant + NFkB Complex
Outputs: IkBA variants:NFkappaB
Location: cytosol
Where:
  IkBA variant = any of NFKBIA S32I, NFKBIA M37K, NFKBIA Q9*
  NFKBIA Q9*: with Deletion of residues 1 to 36
  NFkB Complex = complex of NFkB, RELA
  NFkB = any of NFkB1 p50, NFkB2 p52
  IkBA variants:NFkappaB = complex of IkBA variant, NFkB Complex
References, PMID: 28086098, 22078572, 14523047, 23708964, 17931563, 18412279, 22435548, 10837071
Followed by: step 2

2. NFKBIA variant is not phosphorylated within IkBA:NF-kappaB
Several patients with ectodermal dysplasia with immunodeficiency (EDA-ID) were found to carry mutations in NFKBIA gene, which encodes inhibitor of NFkB alpha (IKBA, IkB alpha or NFKBIA) (Courtois G et al. 2003; MacDonald DR et al. 2007; Lopes-Granados E et al. 2008; Schimke LF et al. 2013; Ohnidi). All human NFKBIA mutations are heterozygous gain-of-function (GoF) mutations that augment NFkB inhibition, causing autosomal dominant disease (Courtois G et al. 2003; Schimke LF et al. 2013; Zhang Q et al. 2016). NFKBIA mutations are either substitutions (S32I or M37K) affecting the phosphorylation of residues Ser32 and Ser36 or nonsense mutations (W11TER or E14TER) (Courtois G et al. 2003; Lopes-Granados E et al. 2008; Schimke LF et al. 2013; Zhang Q et al. 2016). The nonsense mutations in NFKBIA gene causing premature termination codons at positions 9 (Q9TER), 11 (W11TER), or 14 (E14TER) lead to translation reinitiation at an in-frame M37 downstream of the nonsense mutations resulting in the N-terminally truncated variant (NFKBIA F2_M37del) that lacks the critical phosphorylation sites at Ser32 or Ser36 (Lopes-Granados E et al. 2008; Schimke LF et al. 2013; Ohnishi H et al. 2012).The NFKBIA (IkBa) protein variants are expressed but cannot undergo phosphorylation-driven degradation. Disregarding induction signals, they remain constitutively bound to NFkB dimer and freeze the pathway sequestering NFkB dimers in the cytoplasm (Courtois G et al. 2003; Lopes-Granados E et al. 2008; Schimke LF et al. 2013). This has been verified by overexpressing mutant NFKBIA proteins encoded by patient alleles and showing that they override the wild-type protein and block NFkB-induced gene expression (Courtois G et al., 2003). NFkB signaling can be variably impaired in patients with IKBA-deficiency ranging from severe dominant-negative effect of NFKBIA S32I variant comparing to NFKBIA W11TER which results in functional NFkB haploinsufficiency (Lopes-Granados E et al. 2008; McDonald DR et al, 2007).
Failed reaction: it does not take place, and no products form. Normal inputs: IkBA variants:NFkappaB + 4 ATP
Location: cytosol
Defective catalyst: p-S177,S181-IKKB:IKKA:NEMO, lacking its normal protein serine/threonine kinase activity (active unit: p-S177,S181-IKBKB) (EC 2.7.11.-)
Where:
  p-S177,S181-IKKB:IKKA:NEMO = complex of CHUK, p-S177,S181-IKBKB, IKBKG
  p-S177,S181-IKBKB: with O-phospho-L-serine at 177, O-phospho-L-serine at 181
References, PMID: 22078572, 14523047, 23708964, 17931563, 18412279, 15337789

Participating genes (7): CHUK, IKBKB, IKBKG, NFKB1, NFKB2, NFKBIA, RELA